2,4-dichlorophenol
Bos taurus, Comparative Toxicogenomics Database, MeSH C004762

2,4-dichlorophenol binds to protein:
- ALB (PMID 12049848)
